Organism: Homo sapiens

Ligands in cell-cell communication lists:
FBN1 (Fibrillin-1): listed by NicheNet v1; predicted

Receptor: EBP
Protein name: 3-beta-hydroxysteroid-Delta(8),Delta(7)-isomerase